Reaction: 5 H(+) (MNXM1) + ADP (MNXM40333) + AMP (MNXM728294) = P(1),P(2)-bis(5'-adenosyl) triphosphate (MNXM20161) + H2O (WATER)
Mass and charge balanced.
Compounds:
- H(+) (MNXM1; mnx:PROTON), H, charge 1, SMILES [H+]
- ADP (MNXM40333; chebi:456216), C10H12N5O10P2, charge -3, SMILES NC1=NC=NC2=C1N=CN2[C@@H]1O[C@H](COP(=O)([O-])OP(=O)([O-])[O-])[C@@H](O)[C@H]1O
- AMP (MNXM728294; chebi:456215), C10H12N5O7P, charge -2, SMILES NC1=NC=NC2=C1N=CN2[C@@H]1O[C@H](COP(=O)([O-])[O-])[C@@H](O)[C@H]1O
- P(1),P(2)-bis(5'-adenosyl) triphosphate (MNXM20161; chebi:27529), C20H27N10O16P3, charge 0, SMILES NC1=NC=NC2=C1N=CN2[C@@H]1O[C@H](COP(=O)(OP(=O)(O)O)OP(=O)(O)OC[C@H]2O[C@@H](N3C=NC4=C(N)N=CN=C43)[C@H](O)[C@@H]2O)[C@@H](O)[C@H]1O
- H2O (WATER; mnx:WATER), H2O, charge 0, SMILES [H]O[H]

The same reaction in each source database:
- ModelSEED: H2O + P1,P2-Bis(5'-adenosyl) triphosphate = ADP + AMP + H+

Names: (S)-Lactate adenylohydrolase; bis(5'-adenosyl)-triphosphatase
EC numbers: 3.6.1.29 (bis(5'-adenosyl)-triphosphatase)
Source identifiers: ModelSEED rxn00135
MetaNetX MNXR134205
